Pathway figure: Serum markers that change in response to treatment
Paper: Identification of Pathway-Specific Serum Biomarkers of Response to Glucocorticoid and Infliximab Treatment in Children with Inflammatory Bowel Disease. Christopher R Heier, et al. Clin Transl Gastroenterol. 2016 Sep;7(9):e192. PMC5288595, F5
Text mining of the figure suggests these Homo sapiens genes: CNTF, P4HB, IGFBP1, NR3C1, TNF, CD36, IGFBP2, IFNA2, NCAM1, SERPINA1, RETN, AGT
Text mining of the figure suggests these Mus musculus genes: Cntf, P4hb, Igfbp1, Nr3c1, Tnf, Cd36, Igfbp2, Ifna2, Ncam1, Retn, Agt

Caption: Pathway analysis of serum markers that change in response to treatment. Gene pathways of serum markers that responded to treatment were analyzed using Ingenuity Pathway Analysis. Established gene network connections were present between 11 of the 18 drug-responsive protein markers and NF-κB, NR3C1, or TNF. (red=increased, blue=decreased, green=drug, yellow=direct drug targets, NR3C1=glucocorticoid receptor).
